Ribba2012 - Low-grade gliomas, tumour growth inhibition model (BioModels BIOMD0000000521)

Organism: Homo sapiens
Publication: PMID 22761472
Annotated as: GO:0002357, DOID:0060101

Ribba2012 - Low-grade gliomas, tumour growth inhibition model
Using longitudinal mean tumour diameter (MTD) data, this model describe the size evolution of low-grade glioma (LGG) in patients treated with chemotherapy or radiotherapy.
This model is described in the article:
A tumour growth inhibition model for low-grade glioma treated with chemotherapy or radiotherapy
Ribba B, Kaloshi G, Peyre M, Ricard D, Calvez V, Tod M, Cajavec-Bernard B, Idbaih A, Psimaras D, Dainese L, Pallud J, Cartalat-Carel S, Delattre JY, Honnorat J, Grenier E, Ducray F.
Clin. Cancer Res. 2012 Sep; 18(18): 5071-5080
Abstract:
PURPOSE: To develop a tumor growth inhibition model for adult diffuse low-grade gliomas (LGG) able to describe tumor size evolution in patients treated with chemotherapy or radiotherapy.
EXPERIMENTAL DESIGN: Using longitudinal mean tumor diameter (MTD) data from 21 patients treated with first-line procarbazine, 1-(2-chloroethyl)-3-cyclohexyl-l-nitrosourea, and vincristine (PCV) chemotherapy, we formulated a model consisting of a system of differential equations, incorporating tumor-specific and treatment-related parameters that reflect the response of proliferative and quiescent tumor tissue to treatment. The model was then applied to the analysis of longitudinal tumor size data in 24 patients treated with first-line temozolomide (TMZ) chemotherapy and in 25 patients treated with first-line radiotherapy.
RESULTS: The model successfully described the MTD dynamics of LGG before, during, and after PCV chemotherapy. Using the same model structure, we were also able to successfully describe the MTD dynamics in LGG patients treated with TMZ chemotherapy or radiotherapy. Tumor-specific parameters were found to be consistent across the three treatment modalities. The model is robust to sensitivity analysis, and preliminary results suggest that it can predict treatment response on the basis of pretreatment tumor size data.
CONCLUSIONS: Using MTD data, we propose a tumor growth inhibition model able to describe LGG tumor size evolution in patients treated with chemotherapy or radiotherapy. In the future, this model might be used to predict treatment efficacy in LGG patients and could constitute a rational tool to conceive more effective chemotherapy schedules.

Compartments: plasma (size 1) BTO:0000131; tissue (size 1) FMA:9637

Species
- PCV_plasma: symbol C; in plasma; initial 1; CHEBI:71417; CHEBI:28445; BTO:0000131
- Proliferative tissue: symbol P; in tissue; initial 7.13; FMA:9637
- nonproliferative quiescent tissue: symbol Q; in tissue; initial 41.2; FMA:9637
- damaged quiescent cells: symbol Qp; in tissue; initial 0; FMA:9637

Rules and equations
- Pstar = P + Q + Qp
- d(C)/dt = (-KDE) * C
- d(P)/dt = lambda_P * P * (1 - Pstar / K) + k_Qp_P * Qp - k_PQ * P - gamma * C * KDE * P
- d(Q)/dt = k_PQ - gamma * C * KDE * Q
- d(Qp)/dt = gamma * C * KDE * Q - k_Qp_P * Qp - delta_QP * Qp

Parameters
P0 = 7.13; Q0 = 41.2; lambda_P = 0.121; k_PQ = 0.00295; k_Qp_P = 0.0031; delta_QP = 0.0087; gamma = 0.729; KDE = 0.24; K = 100